MNXR151818: formate dehydrogenase (cytochrome c-553)

Reaction: CO2 (MNXM13) + H(+) (MNXM1) + 2 a reduced cytochrome c-553 (MNXM731961) = formate (MNXM39) + 2 an oxidized cytochrome c-553 (MNXM731960)
Mass and charge balanced.
Compounds:
- CO2 (MNXM13; chebi:16526), CO2, charge 0, SMILES O=C=O
- H(+) (MNXM1; mnx:PROTON), H, charge 1, SMILES [H+]
- a reduced cytochrome c-553 (MNXM731961; metacycM:Reduced-cytochromes-c553), C34H32FeN4O4S2*2, charge -2, SMILES [*]SC(C)C1=C(C)C2=CC3=C(C(C)S[*])C(C)=C4C=C5C(C)=C(CCC(=O)[O-])C6=[N+]5[Fe-2]5(N7C(=CC1=[N+]25)C(C)=C(CCC(=O)[O-])C7=C6)N43
- formate (MNXM39; chebi:15740), CHO2, charge -1, SMILES [H]C(=O)[O-]
- an oxidized cytochrome c-553 (MNXM731960; metacycM:Oxidized-cytochromes-c553), C34H32FeN4O4S2*2, charge -1, SMILES [*]SC(C)C1=C(C)C2=CC3=C(C(C)S[*])C(C)=C4C=C5C(C)=C(CCC(=O)[O-])C6=[N+]5[Fe-]5(N7C(=CC1=[N+]25)C(C)=C(CCC(=O)[O-])C7=C6)N43
EC numbers: 1.17.2.3 (formate dehydrogenase (cytochrome c-553))

The same reaction in each source database:
- MetaCyc 1.2.2.3-RXN: 2 an oxidized cytochrome c-553 + formate <=> 2 a reduced cytochrome c-553 + CO2 + H+
